CID755673
Homo sapiens, Comparative Toxicogenomics Database, MeSH C534615

CID755673 results in decreased phosphorylation of protein:
- ATP7B (PMID 21189263)

Interactions in context:
- CID755673 inhibits the reaction [perfluorooctane sulfonic acid results in decreased expression of OCLN protein] (PMID 36106993)

Effects on cell and tissue processes:
- CID755673 affects cellular metabolic process, in Colon, Cell Line, Tumor (PMID 24634417)
- CID755673 affects cellular metabolic process, in HCT116 Cells (PMID 24634417)
- CID755673 inhibits the reaction [perfluorooctane sulfonic acid results in decreased tight junction organization], in Bronchi, Epithelial Cells, Cell Line (PMID 36106993)
